iECSE_1348: Inorganic Ion Transport and Metabolism
Organism: Escherichia coli SE11
115 reactions and 71 genes.

reaction | equation | compartment | EC | gene rule | PMID
Silver transport out via proton antiport | Silver [cytosol] + H+ [extracellular space] → Silver [extracellular space] + H+ [cytosol] | several | - | ECSE_0636 and ECSE_0637 and ECSE_0638 and ECSE_0639 | -
Aerobactin Fe-loading reaction (spontaneous) | Aerobactin minus Fe3 + Iron (Fe3+) → Aerobactin | extracellular space | - | none (spontaneous) | -
Aerobactin reductase | 2 Aerobactin + Flavin adenine dinucleotide reduced → 2 Aerobactin minus Fe3 + Flavin adenine dinucleotide oxidized + 2 Fe2+ + 2 H+ | cytosol | - | - | -
Aerobactin secretion (to periplasm) | Aerobactin minus Fe3 [cytosol] + H+ [periplasm] → Aerobactin minus Fe3 [periplasm] + H+ [cytosol] | several | - | - | -
Iron (Fe+2) transport out via proton antiport (periplasm) | Fe2+ [cytosol] + H+ [periplasm] → Fe2+ [periplasm] + H+ [cytosol] | several | - | ECSE_4203 | -
Iron (II) transport via ABC system (periplasm) | ATP [cytosol] + Fe2+ [periplasm] + H2O [cytosol] → ADP [cytosol] + Fe2+ [cytosol] + H+ [cytosol] + Phosphate [cytosol] | several | - | ECSE_3675 | -
Iron (II) transport in via proton symport (periplasm) | Fe2+ [periplasm] + H+ [periplasm] → Fe2+ [cytosol] + H+ [cytosol] | several | - | ECSE_2688 | -
Iron (+2) transport in via permease (no H+) | Fe2+ [periplasm] → Fe2+ [cytosol] | several | - | ECSE_3320 | -
Ferroxidase | 4 Fe2+ + 4 H+ + O2 → 4 Iron (Fe3+) + 2 H2O | periplasm | 1.16.3.1 | ECSE_0123 | -
Iron (III) transport via ABC system (periplasm to cytoplasm) | ATP [cytosol] + Iron (Fe3+) [periplasm] + H2O [cytosol] → ADP [cytosol] + Iron (Fe3+) [cytosol] + H+ [cytosol] + Phosphate [cytosol] | several | 3.6.3.30 | - | -
Aerobactin reductase | 2 Aerobactin + Reduced FMN → 2 Aerobactin minus Fe3 + 2 Fe2+ + FMN + 2 H+ | cytosol | - | - | -
Aerobactin reductase | 2 Aerobactin + Reduced riboflavin → 2 Aerobactin minus Fe3 + 2 Fe2+ + 2 H+ + Riboflavin | cytosol | - | - | -
Calcium (Ca+2) transport out via proton antiport (periplasm) | Calcium [cytosol] + H+ [periplasm] → Calcium [periplasm] + H+ [cytosol] | several | - | ECSE_1269 | -
Calcium / sodium antiporter (1:1) | Calcium [cytosol] + Sodium [periplasm] ⇌ Calcium [periplasm] + Sodium [cytosol] | several | - | ECSE_3480 | -
Chloride transport out via proton antiport (2:1) (periplasm) | 2 Chloride [periplasm] + H+ [cytosol] → 2 Chloride [cytosol] + H+ [periplasm] | several | - | ECSE_0156 or ECSE_1713 | -
Coprogen(Fe(III)) reductase | 2 Coprogen + Flavin adenine dinucleotide reduced → 2 Coprogen unloaded (no Fe(III)) + Flavin adenine dinucleotide oxidized + 2 Fe2+ + 2 H+ | cytosol | - | - | -
Coprogen unloaded secretion | Coprogen unloaded (no Fe(III)) [cytosol] + H+ [periplasm] → Coprogen unloaded (no Fe(III)) [periplasm] + H+ [cytosol] | several | - | - | -
Coprogen unloaded secretion (extracellular) | Coprogen unloaded (no Fe(III)) [periplasm] + H+ [periplasm] → Coprogen unloaded (no Fe(III)) [extracellular space] + H+ [cytosol] | several | - | - | -
Coprogen Fe-loading reaction (spontaneaous) | Coprogen unloaded (no Fe(III)) + Iron (Fe3+) → Coprogen | extracellular space | - | none (spontaneous) | -
Coprogen(Fe(III)) reductase | 2 Coprogen + Reduced FMN → 2 Coprogen unloaded (no Fe(III)) + 2 Fe2+ + FMN + 2 H+ | cytosol | - | - | -
Coprogen(Fe(III)) reductase | 2 Coprogen + Reduced riboflavin → 2 Coprogen unloaded (no Fe(III)) + 2 Fe2+ + 2 H+ + Riboflavin | cytosol | - | - | -
Copper (Cu +1) ABC transporter (periplasm) | ATP [cytosol] + Cu+ [cytosol] + H2O [cytosol] → ADP [cytosol] + Cu+ [periplasm] + H+ [cytosol] + Phosphate [cytosol] | several | 3.6.3.54 | ECSE_0509 | -
Cuprous Oxidase (Cu+1) | 4 Cu+ + 4 H+ + O2 → 4 Copper + 2 H2O | periplasm | 1.16.3 | ECSE_0123 | -
Copper transport in via permease (no H+) | Copper [periplasm] → Copper [cytosol] | several | - | ECSE_3320 | -
Copper (Cu+2) ABC transporter (periplasm) | ATP [cytosol] + Copper [cytosol] + H2O [cytosol] → ADP [cytosol] + Copper [periplasm] + H+ [cytosol] + Phosphate [cytosol] | several | 3.6.3.4 | ECSE_3737 | -
Cyanide sulfurtransferase (periplasmic) | Hydrogen cyanide + Thiosulfate → H+ + Sulfite + Thiocyanate | periplasm | 2.8.1.1 | ECSE_1360 | -
FMNH2-dependent monooxygenase | Reduced FMN + Isethionic acid + O2 → FMN + Glycolaldehyde + H2O + H+ + Sulfite | cytosol | 1.14.14.5 | ECSE_0996 | -
FMNH2-dependent monooxygenase (methanesulfonate) | Reduced FMN + Methanesulfonate + O2 → Formaldehyde + FMN + H2O + H+ + Sulfite | cytosol | 1.14.14.34, 1.14.14.5 | ECSE_0996 | -
FMNH2-dependent monooxygenase (ethanesulfonate) | Ethanesulfonate + Reduced FMN + O2 → Acetaldehyde + FMN + H2O + H+ + Sulfite | cytosol | - | ECSE_0996 | -
FMNH2-dependent monooxygenase (butanesulfonate) | Butanesulfonate + Reduced FMN + O2 → Butanal + FMN + H2O + H+ + Sulfite | cytosol | 1.14.14.5 | ECSE_0996 | -
FMNH2-dependent monooxygenase (sulfoacetate) | Reduced FMN + O2 + Sulfoacetate → FMN + Glyoxylate + H2O + H+ + Sulfite | cytosol | - | ECSE_0996 | -
Ferric 2,3-dihydroxybenzoylserine transport via ABC system (periplasm) | ATP [cytosol] + Ferric 2,3-dihydroxybenzoylserine [periplasm] + H2O [cytosol] → ADP [cytosol] + Ferric 2,3-dihydroxybenzoylserine [cytosol] + H+ [cytosol] + Phosphate [cytosol] | several | - | ECSE_0659 and ECSE_0655 and ECSE_0657 and ECSE_0656 | -
Release of Fe(III) from ferric 2,3-dihydroxybenzoylserine | Ferric 2,3-dihydroxybenzoylserine → 2,3-dihydroxybenzoylserine + Iron (Fe3+) | cytosol | - | - | -
Ferric-dicitrate transport via ABC system (periplasm) | ATP [cytosol] + Fe(III)hydroxamate [periplasm] + H2O [cytosol] → ADP [cytosol] + Fe(III)hydroxamate [cytosol] + H+ [cytosol] + Phosphate [cytosol] | several | - | ECSE_0154 and ECSE_0152 and ECSE_0153 | -
Fe(III)hydroxamate reductase | Flavin adenine dinucleotide reduced + 2 Fe(III)hydroxamate → Flavin adenine dinucleotide oxidized + 2 Fe2+ + 2 Fe(III)hydoxamate, unloaded + 2 H+ | cytosol | - | - | -
Fe(III)hydroxamate unloaded secretion | Fe(III)hydoxamate, unloaded [cytosol] + H+ [periplasm] → Fe(III)hydoxamate, unloaded [periplasm] + H+ [cytosol] | several | - | - | -
Fe(III)hydroxamate unloaded secretion (extracellular) | Fe(III)hydoxamate, unloaded [periplasm] + H+ [periplasm] → Fe(III)hydoxamate, unloaded [extracellular space] + H+ [cytosol] | several | - | - | -
Fe(III) hydroxamate Fe-loading reaction (spontaneaous) | Iron (Fe3+) + Fe(III)hydoxamate, unloaded → Fe(III)hydroxamate | extracellular space | - | none (spontaneous) | -
Fe(III)hydroxamate reductase | 2 Fe(III)hydroxamate + Reduced FMN → 2 Fe2+ + 2 Fe(III)hydoxamate, unloaded + FMN + 2 H+ | cytosol | - | - | -
Fe(III)hydroxamate reductase | 2 Fe(III)hydroxamate + Reduced riboflavin → 2 Fe2+ + 2 Fe(III)hydoxamate, unloaded + 2 H+ + Riboflavin | cytosol | - | - | -
Ferrichrome transport via ABC system (periplasm) | ATP [cytosol] + Ferrichrome [periplasm] + H2O [cytosol] → ADP [cytosol] + Ferrichrome [cytosol] + H+ [cytosol] + Phosphate [cytosol] | several | 3.6.3.34 | ECSE_0154 and ECSE_0152 and ECSE_0153 | -
Ferrichrome reductase | Flavin adenine dinucleotide reduced + 2 Ferrichrome → Flavin adenine dinucleotide oxidized + 2 Fe2+ + 2 Ferrichrome minus Fe(III) + 2 H+ | cytosol | - | - | -
Ferrichrome (minus Fe) secretion (to periplasm) | Ferrichrome minus Fe(III) [cytosol] + H+ [periplasm] → Ferrichrome minus Fe(III) [periplasm] + H+ [cytosol] | several | - | - | -
Ferrichrome (minus Fe) secretion (to extracellular) | Ferrichrome minus Fe(III) [periplasm] + H+ [periplasm] → Ferrichrome minus Fe(III) [extracellular space] + H+ [cytosol] | several | - | - | -
Ferrichrome Fe(III)-loading reaction (spontaneous) | Iron (Fe3+) + Ferrichrome minus Fe(III) → Ferrichrome | extracellular space | - | none (spontaneous) | -
Ferrichrome reductase | 2 Ferrichrome + Reduced FMN → 2 Fe2+ + 2 Ferrichrome minus Fe(III) + FMN + 2 H+ | cytosol | - | - | -
Ferrichrome reductase | 2 Ferrichrome + Reduced riboflavin → 2 Fe2+ + 2 Ferrichrome minus Fe(III) + 2 H+ + Riboflavin | cytosol | - | - | -
Fe-enterobactin transport via ABC system (periplasm) | ATP [cytosol] + Fe-enterobactin [periplasm] + H2O [cytosol] → ADP [cytosol] + Fe-enterobactin [cytosol] + H+ [cytosol] + Phosphate [cytosol] | several | 3.6.3.34 | ECSE_0659 and ECSE_0655 and ECSE_0657 and ECSE_0656 | -
Enterochelin Esterase (Fe containing) | Fe-enterobactin + 3 H2O → 3 2,3-dihydroxybenzoylserine + Iron (Fe3+) + 3 H+ | cytosol | - | ECSE_0651 | -
Fe-enterobactin reduction (Fe(III)-unloading) | Flavin adenine dinucleotide reduced + 2 Fe-enterobactin → 2 Enterochelin + Flavin adenine dinucleotide oxidized + 2 Fe2+ + 2 H+ | cytosol | - | - | -
Enterochelin Esterase | Enterochelin + 3 H2O → 3 2,3-dihydroxybenzoylserine + 3 H+ | cytosol | 3.1.1 | ECSE_0651 | -
Enterobactin hydrolase | Enterochelin + H2O → 2-3-dihydroxybenzoylserine trimer | cytosol | - | ECSE_0651 | -
Fe-enterobactin reduction (Fe(III)-unloading) | 2 Fe-enterobactin + Reduced FMN → 2 Enterochelin + 2 Fe2+ + FMN + 2 H+ | cytosol | - | - | -
Fe-enterobactin reduction (Fe(III)-unloading) | 2 Fe-enterobactin + Reduced riboflavin → 2 Enterochelin + 2 Fe2+ + 2 H+ + Riboflavin | cytosol | - | - | -
Enterochelin transport (secretion periplasm) | Enterochelin [periplasm] + H+ [periplasm] → Enterochelin [extracellular space] + H+ [cytosol] | several | - | ECSE_3316 | -
Enterobactin Fe(III) binding (spontaneous) | Enterochelin + Iron (Fe3+) → Fe-enterobactin | extracellular space | - | none (spontaneous) | -
Ferroxamine transport via ABC system (periplasm) | ATP [cytosol] + Generic ferrioxamine-Fe-III [periplasm] + H2O [cytosol] → ADP [cytosol] + Generic ferrioxamine-Fe-III [cytosol] + H+ [cytosol] + Phosphate [cytosol] | several | - | ECSE_0154 and ECSE_0152 and ECSE_0153 | -
Ferroxamine reductase | Flavin adenine dinucleotide reduced + 2 Generic ferrioxamine-Fe-III → Flavin adenine dinucleotide oxidized + 2 Fe2+ + 2 Ferroxamine minus Fe(3) + 2 H+ | cytosol | - | ECSE_4643 | -
Ferroxamine (minus Fe3) secretion (to periplasm) | Ferroxamine minus Fe(3) [cytosol] + H+ [periplasm] → Ferroxamine minus Fe(3) [periplasm] + H+ [cytosol] | several | - | - | -
Ferroxamine (minus Fe3) secretion (to extracellular) | Ferroxamine minus Fe(3) [periplasm] + H+ [periplasm] → Ferroxamine minus Fe(3) [extracellular space] + H+ [cytosol] | several | - | - | -
Ferroxamine Fe3-loading reaction (spontaneous) | Iron (Fe3+) + Ferroxamine minus Fe(3) → Generic ferrioxamine-Fe-III | extracellular space | - | none (spontaneous) | -
Ferroxamine reductase | 2 Generic ferrioxamine-Fe-III + Reduced FMN → 2 Fe2+ + 2 Ferroxamine minus Fe(3) + FMN + 2 H+ | cytosol | - | ECSE_4643 | -
Ferroxamine reductase | 2 Generic ferrioxamine-Fe-III + Reduced riboflavin → 2 Fe2+ + 2 Ferroxamine minus Fe(3) + 2 H+ + Riboflavin | cytosol | - | ECSE_4643 | -
Hydrogen sulfide oxidation | Hydrogen sulfide + 2 O2 → 2 H+ + Sulfate | cytosol | - | - | -
Mercury (Hg+2) ABC transporter (periplasm) | ATP [cytosol] + H2O [cytosol] + Mercury charged 2 [cytosol] → ADP [cytosol] + H+ [cytosol] + Mercury charged 2 [periplasm] + Phosphate [cytosol] | several | - | ECSE_3737 | -
Mercury (Hg+2) transport out via proton antiport (periplasm) | H+ [periplasm] + Mercury charged 2 [cytosol] → H+ [cytosol] + Mercury charged 2 [periplasm] | several | - | ECSE_4203 | -
Magnesium (Mg+2) transport in/out via proton antiport (periplasm) | 2 H+ [cytosol] + Magnesium [periplasm] ⇌ 2 H+ [periplasm] + Magnesium [cytosol] | several | - | - | -
Magnesium (+2) transport in via diffusion | Magnesium [periplasm] → Magnesium [cytosol] | several | - | ECSE_4102 | -
Magnesium (Mg+2) ABC transporter (ubtake, periplasm) | ATP [cytosol] + H2O [cytosol] + Magnesium [periplasm] → ADP [cytosol] + H+ [cytosol] + Magnesium [cytosol] + Phosphate [cytosol] | several | 3.6.3.2 | ECSE_4548 | -
Molybdate transport via ABC system (periplasm) | ATP [cytosol] + H2O [cytosol] + Molybdate [periplasm] → ADP [cytosol] + H+ [cytosol] + Molybdate [cytosol] + Phosphate [cytosol] | several | 3.6.3.29 | (ECSE_0816 and ECSE_0817 and ECSE_0818) or (ECSE_2712 and ECSE_2714 and ECSE_2713 and ECSE_4206) or (ECSE_2712 and ECSE_2715 and ECSE_2714 and ECSE_2713) | -
Nitrious oxide transport (diffusion) | Nitrous oxide [periplasm] ⇌ Nitrous oxide [cytosol] | several | - | none (spontaneous) | -
Sodium proton antiporter (H:NA is 1.5) (periplasm) | 3 H+ [periplasm] + 2 Sodium [cytosol] → 3 H+ [cytosol] + 2 Sodium [periplasm] | several | - | ECSE_1234 | -
Sodium proton antiporter (H:NA is 2) (periplasm) | 2 H+ [periplasm] + Sodium [cytosol] → 2 H+ [cytosol] + Sodium [periplasm] | several | - | ECSE_0016 | -
Sodium transport out via proton antiport (cytoplasm to periplasm) | H+ [periplasm] + Sodium [cytosol] → H+ [cytosol] + Sodium [periplasm] | several | - | ECSE_0900 or ECSE_1269 | -
O2 transport via diffusion (periplasm) | O2 [periplasm] ⇌ O2 [cytosol] | several | - | none (spontaneous) | -
Ammonia reversible transport (periplasm) | Ammonium [periplasm] ⇌ Ammonium [cytosol] | several | - | ECSE_0477 (can also be spontaneous) | -
Phosphate reversible transport via symport (periplasm) | H+ [periplasm] + Phosphate [periplasm] ⇌ H+ [cytosol] + Phosphate [cytosol] | several | - | ECSE_3272 | -
Phosphate transport via ABC system (uptake, periplasm) | ATP [cytosol] + H2O [cytosol] + Phosphate [periplasm] → ADP [cytosol] + H+ [cytosol] + 2 Phosphate [cytosol] | several | 3.6.3.27 | ECSE_4012 and ECSE_4011 and ECSE_4013 and ECSE_4014 | -
NO transport (diffusion) | Nitric oxide [periplasm] ⇌ Nitric oxide [cytosol] | several | - | none (spontaneous) | -
Selenate transport via proton symport (periplasm) | 2 H+ [periplasm] + Selenate [periplasm] → 2 H+ [cytosol] + Selenate [cytosol] | several | - | ECSE_2712 and ECSE_2715 and ECSE_2714 and ECSE_2713 | -
Sulfate transport via ABC system (periplasm) | ATP [cytosol] + H2O [cytosol] + Sulfate [periplasm] → ADP [cytosol] + H+ [cytosol] + Phosphate [cytosol] + Sulfate [cytosol] | several | 3.6.3.25 | (ECSE_2712 and ECSE_2715 and ECSE_2714 and ECSE_2713) or (ECSE_0816 and ECSE_0817 and ECSE_0818) or (ECSE_2712 and ECSE_2714 and ECSE_2713 and ECSE_4206) | -
Selenite transport via proton symport (periplasm) | H+ [periplasm] + Selenite [periplasm] → H+ [cytosol] + Selenite [cytosol] | several | - | ECSE_2712 and ECSE_2715 and ECSE_2714 and ECSE_2713 | -
Selenate glutathione reductase | 4 Reduced glutathione + 2 H+ + Selenite → Selenodiglutathione + Oxidized glutathione + 3 H2O | cytosol | - | - | -
Selenate glutathione reductase II | Selenodiglutathione + H+ + Nicotinamide adenine dinucleotide phosphate - reduced → Glutathiolselenolate + Reduced glutathione + Nicotinamide adenine dinucleotide phosphate | cytosol | - | - | -
Selenate glutathione reductase III | Glutathiolselenolate + Nicotinamide adenine dinucleotide phosphate - reduced → Reduced glutathione + Nicotinamide adenine dinucleotide phosphate + Selenide | cytosol | - | - | -
Arsenate reductase | Arsenate + 2 Reduced glutathione → Arsenite + Oxidized glutathione + H2O | cytosol | 1.20.4.1 | ECSE_3769 and ECSE_1127 | -
SO2 transport via diffusion (periplasm) | Sulfur dioxide [periplasm] ⇌ Sulfur dioxide [cytosol] | several | - | none (spontaneous) | -
Sulfate transport in via proton symport (periplasm to cytoplasm) | H+ [periplasm] + Sulfate [periplasm] → H+ [cytosol] + Sulfate [cytosol] | several | - | ECSE_1256 | -
Salmochelin S4 Fe III transport via ABC system periplasm | ATP [cytosol] + H2O [cytosol] + Salmochelin-S4-Fe-III [periplasm] → ADP [cytosol] + H+ [cytosol] + Phosphate [cytosol] + Salmochelin-S4-Fe-III [cytosol] | several | - | ECSE_0659 and ECSE_0655 and ECSE_0657 and ECSE_0656 | -
Thiosulfate transport via ABC system (periplasm) | ATP [cytosol] + H2O [cytosol] + Thiosulfate [periplasm] → ADP [cytosol] + H+ [cytosol] + Phosphate [cytosol] + Thiosulfate [cytosol] | several | 3.6.3.25 | (ECSE_2712 and ECSE_2715 and ECSE_2714 and ECSE_2713) or (ECSE_2712 and ECSE_2714 and ECSE_2713 and ECSE_4206) | -
Salmochelin S4 Fe III binding spontaneous | Iron (Fe3+) + Salmochelin-S4 → Salmochelin-S4-Fe-III | extracellular space | - | none (spontaneous) | -
Salmochelin s2 Fe III sequestration | Iron (Fe3+) + Salmochelin-S2 → Salmochelin-S2-Fe-III | extracellular space | - | none (spontaneous) | -
Tungstate transport via ABC system (periplasm) | ATP [cytosol] + H2O [cytosol] + Tungstate [periplasm] → ADP [cytosol] + H+ [cytosol] + Phosphate [cytosol] + Tungstate [cytosol] | several | 3.6.3.55 | ECSE_0816 and ECSE_0817 and ECSE_0818 | -
Salmochelin s2 Fe III transport via ABC system periplasm | ATP [cytosol] + H2O [cytosol] + Salmochelin-S2-Fe-III [periplasm] → ADP [cytosol] + H+ [cytosol] + Phosphate [cytosol] + Salmochelin-S2-Fe-III [cytosol] | several | - | ECSE_0659 and ECSE_0655 and ECSE_0657 and ECSE_0656 | -
Cadmium (Cd+2) ABC transporter (periplasm) | ATP [cytosol] + Cadmium [cytosol] + H2O [cytosol] → ADP [cytosol] + Cadmium [periplasm] + H+ [cytosol] + Phosphate [cytosol] | several | 3.6.3.46, 3.6.3.3 | ECSE_3737 | -
Cadmium (+2) transport in via permease (no H+) | Cadmium [periplasm] → Cadmium [cytosol] | several | - | ECSE_3320 | -
Cadmium (Cd+2) transport out via proton antiport (periplasm) | Cadmium [cytosol] + H+ [periplasm] → Cadmium [periplasm] + H+ [cytosol] | several | - | ECSE_4203 or ECSE_0805 | -
Cobalt (Co+2) ABC transporter (periplasm) | ATP [cytosol] + Co2+ [cytosol] + H2O [cytosol] → ADP [cytosol] + Co2+ [periplasm] + H+ [cytosol] + Phosphate [cytosol] | several | - | ECSE_3737 | -
Cobalt transport in via permease (no H+) | Co2+ [periplasm] → Co2+ [cytosol] | several | - | ECSE_3320 or ECSE_4102 | -
Cobalt (Co+2) transport out via proton antiport (periplasm) | Co2+ [cytosol] + H+ [periplasm] → Co2+ [periplasm] + H+ [cytosol] | several | - | ECSE_0805 or ECSE_4203 | -
Potassium ABC transporter (periplasm) | ATP [cytosol] + H2O [cytosol] + Potassium [periplasm] → ADP [cytosol] + H+ [cytosol] + Potassium [cytosol] + Phosphate [cytosol] | several | 3.6.3.10, 3.6.3.12 | ECSE_0758 and ECSE_0757 and ECSE_0756 | -
Potassium transport out via proton antiport (periplasm) | H+ [periplasm] + Potassium [cytosol] → H+ [cytosol] + Potassium [periplasm] | several | - | ECSE_1269 or ECSE_0900 or ECSE_3612 or ECSE_0048 | -
Potassium transport in via proton symport (periplasm) | H+ [periplasm] + Potassium [periplasm] → H+ [cytosol] + Potassium [cytosol] | several | - | (ECSE_1343 and ECSE_3564 and ECSE_4135) or ECSE_1299 or (ECSE_1343 and ECSE_3564 and ECSE_1431) or ECSE_4037 | -
Manganese (Mn+2) transport out via proton antiport (periplasm) | H+ [periplasm] + Manganese [cytosol] → H+ [cytosol] + Manganese [periplasm] | several | - | ECSE_4203 or ECSE_0805 | -
Manganese transport in via permease (no H+) | Manganese [periplasm] → Manganese [cytosol] | several | - | ECSE_3320 | -
Nickle (Ni+2) ABC transporter (periplasm) | ATP [cytosol] + H2O [cytosol] + Nickel [cytosol] → ADP [cytosol] + H+ [cytosol] + Nickel [periplasm] + Phosphate [cytosol] | several | 3.6.3.24 | ECSE_3737 | -
Nickel (+2) transport in via permease (no H+) | Nickel [periplasm] → Nickel [cytosol] | several | - | ECSE_4102 | -
Nickle (Ni+2) transport out via proton antiport (periplasm) | H+ [periplasm] + Nickel [cytosol] → H+ [cytosol] + Nickel [periplasm] | several | - | ECSE_4203 or ECSE_0805 | -
Nickel transport via ABC system (uptake, periplasm) | ATP [cytosol] + H2O [cytosol] + Nickel [periplasm] → ADP [cytosol] + H+ [cytosol] + Nickel [cytosol] + Phosphate [cytosol] | several | 3.6.3.24 | (ECSE_3744 and ECSE_3745 and ECSE_3746 and ECSE_3747 and ECSE_3748) or ECSE_4548 | -
Nitrite transport in via proton symport, reversible (periplasm) | H+ [periplasm] + Nitrite [periplasm] ⇌ H+ [cytosol] + Nitrite [cytosol] | several | - | ECSE_3629 or ECSE_1277 | -
Nitrate transport in via nitrite antiport (periplasm) | Nitrite [cytosol] + Nitrate [periplasm] → Nitrite [periplasm] + Nitrate [cytosol] | several | - | ECSE_1277 | -
Zinc (Zn+2) ABC transporter, efflux (periplasm) | ATP [cytosol] + H2O [cytosol] + Zinc [cytosol] → ADP [cytosol] + H+ [cytosol] + Phosphate [cytosol] + Zinc [periplasm] | several | 3.6.3.5 | ECSE_3737 | -
Zinc transport in via permease (no H+) | Zinc [periplasm] → Zinc [cytosol] | several | - | ECSE_3320 | -
Zinc (Zn+2) transport out via proton antiport (periplasm) | H+ [periplasm] + Zinc [cytosol] → H+ [cytosol] + Zinc [periplasm] | several | - | ECSE_4203 or ECSE_0805 | -
Zinc (Zn+2) transport via ABC system (periplasm) | ATP [cytosol] + H2O [cytosol] + Zinc [periplasm] → ADP [cytosol] + H+ [cytosol] + Phosphate [cytosol] + Zinc [cytosol] | several | 3.6.3.5 | ECSE_2033 and ECSE_2035 and ECSE_2034 | -

Genes: ECSE_0636, ECSE_0637, ECSE_0638, ECSE_0639, ECSE_3769, ECSE_1127, ECSE_1269, ECSE_3480, ECSE_3737, ECSE_4203, ECSE_0805, ECSE_0156, ECSE_1713, ECSE_3320, ECSE_4102, ECSE_0123, ECSE_0509, ECSE_1360, ECSE_0651, ECSE_0996, ECSE_3675, ECSE_2688, ECSE_0659, ECSE_0655, ECSE_0657, ECSE_0656, ECSE_0154, ECSE_0152, ECSE_0153, ECSE_3316, ECSE_4643, ECSE_0758, ECSE_0757, ECSE_0756, ECSE_1343, ECSE_3564, ECSE_4135, ECSE_1299, ECSE_1431, ECSE_4037, ECSE_0900, ECSE_3612, ECSE_0048, ECSE_4548, ECSE_0816, ECSE_0817, ECSE_0818, ECSE_2712, ECSE_2714, ECSE_2713, ECSE_4206, ECSE_2715, ECSE_1234, ECSE_0016, ECSE_0477, ECSE_3744, ECSE_3745, ECSE_3746, ECSE_3747, ECSE_3748, ECSE_3272, ECSE_4012, ECSE_4011, ECSE_4013, ECSE_4014, ECSE_3629, ECSE_1277, ECSE_1256, ECSE_2033, ECSE_2035, ECSE_2034